A lipid-related gene of Arabidopsis thaliana (LIPID MAPS Proteome Database).

GO function: oxidoreductase activity, acting on paired donors, with incorporation or reduction of molecular oxygen (IEA)
GO process: carotenoid biosynthetic process (IEA)
Domains: Lycopene cyclase-type, FAD-binding

The entry described above is AT2G32640, Lycopene beta/epsilon cyclase protein (Arabidopsis thaliana).